Relations of Homo sapiens HAUS6P1 in Comparative Toxicogenomics Database, through Pathway Commons

HAUS6P1 is affected by aristolochic acid A [PMID 33212167].